EC 4.3.1.16, threo-3-hydroxy-L-aspartate ammonia-lyase (SABIO-RK enzyme)
Other names: threo-3-hydroxy-L-aspartate ammonia-lyase (oxaloacetate-forming); L-threo-3-hydroxyaspartate dehydratase; threo-3-hydroxyaspartate ammonia-lyase
Class: Lyases > Carbon-nitrogen lyases > Ammonia-lyases

Reactions measured:
- threo-3-Hydroxy-L-aspartate <-> NH3 + Oxaloacetate